Automatic matches of the figure's words to Homo sapiens gene names (unchecked): TRADD, MAP4K2, CAT, FADD, BID, HTRA2, XIAP, BAX
Automatic matches of the figure's words to Mus musculus gene names (unchecked): Tradd, Map4k2, Cat, Fadd, Bid, Htra2, Xiap, Bax

Caption: Differentially expressed genes in BA, JA and UA groups mapped on the TNFR signaling pathway (1 denotes JA, 2 denotes UA, and 3 denotes BA). The thermometer represents differentially expressed level (red indicates up-regulation and blue indicates down-regulation). Significant common nodes are encircled in red. Unique nodes for BA are encircled in blue square, and unique nodes for UA are encircled in red square. (A color version of this figure is available in the online journal.)BA: baicalin; JA: jasminoidin; UA: ursodeoxycholic acid
Paper: Variation of pathways and network profiles reveals the differential pharmacological mechanisms of each effective component to treat middle cerebral artery ischemia-reperfusion mice. HaiXia Dang, et al. Exp Biol Med (Maywood). 2016 Jan;241(1):79-89. PMC4935424, F4
Pathway figure: Differentially expressed genes in BA, JA and UA groups mapped on the TNFR signaling pathway (1 denotes JA, 2 denotes UA, and 3 denotes BA)
